Reaction: Reduced acceptor + O2 + (S)-N-methylcoclaurine = (S)-3'-hydroxy-N-methylcoclaurine + Acceptor + H2O
Not balanced or not checked.
Compounds:
- Reduced acceptor (MNXM1102419; keggC:C00030)
- O2 (MNXM735438; chebi:15379), O2, charge 0, SMILES O=O
- (S)-N-methylcoclaurine (MNXM934; chebi:57993), C18H22NO3, charge 1, SMILES COC1=CC2=C(C=C1O)[C@H](CC1=CC=C(O)C=C1)[NH+](C)CC2
- (S)-3'-hydroxy-N-methylcoclaurine (MNXM1452; chebi:58010), C18H22NO4, charge 1, SMILES COC1=CC2=C(C=C1O)[C@H](CC1=CC=C(O)C(O)=C1)[NH+](C)CC2
- Acceptor (MNXM8975; keggC:C00028)
- H2O (WATER; mnx:WATER), H2O, charge 0, SMILES [H]O[H]

The same reaction in each source database:
- KEGG: (S)-N-Methylcoclaurine + Oxygen + Reduced acceptor <=> 3'-Hydroxy-N-methyl-(S)-coclaurine + H2O + Acceptor

Names: monophenol,L-dopa:oxygen oxidoreductase; tyrosinase
EC numbers: 1.14.18.1 (tyrosinase)
Source identifiers: KEGG R04693
MetaNetX MNXR109052
